mir24-3 (ZFIN:ZDB-MIRNAG-081209-9)
Organism: Danio rerio
Type: Gene Ontology causal activity model

Annotated activities:
- mir24-3 acts causally upstream of or within blood vessel morphogenesis [genetic interaction: PMID 28350988]